An enzyme

Name of this enzyme: Deleted entry
EC 3.4.24.2
Class: Hydrolases > Acting on peptide bonds (peptidases) > Metalloendopeptidases

## Comment
- Deleted entry: Sepia proteinase

## History
- EC 3.4.24.2 created 1972, deleted 1992
